Isophthalyl-CoA
KEGG compound C22204

[Properties]
* Formula: C29H40N7O19P3S
* Exact mass: 915.1313
* Mol weight: 915.65

[Reactions]
* ATP + Isophthalate + CoA <=> AMP + Diphosphate + Isophthalyl-CoA (R12485, EC 6.2.1.58)
* Isophthalyl-CoA <=> Benzoyl-CoA + CO2 (R12486, EC 4.1.1.118)

[Cross-references]
* PubChem: 405226395
